MNXR202412: reaction in the MetaNetX namespace

Reaction: 3',5'-cyclic AMP (MNXM243) [side 1] + a dicarboxylate (MNXM735802) [side 2] = 3',5'-cyclic AMP (MNXM243) [side 2] + a dicarboxylate (MNXM735802) [side 1]
Mass and charge balanced. Transport between compartments.
Compounds:
- 3',5'-cyclic AMP (MNXM243; chebi:58165), C10H11N5O6P, charge -1, SMILES NC1=C2N=CN([C@@H]3O[C@@H]4COP(=O)([O-])O[C@H]4[C@H]3O)C2=NC=N1
- a dicarboxylate (MNXM735802; chebi:28965), C2O4*, charge -2, SMILES O=C([O-])[*]C(=O)[O-]

The same reaction in each source database:
- Rhea 76127: 3',5'-cyclic AMP(out) + a dicarboxylate(in) = 3',5'-cyclic AMP(in) + a dicarboxylate(out)
